MNXR168235: reaction in the MetaNetX namespace

Reaction: S-methyl-5'-thioadenosine (MNXM1101977) + N(4)-aminopropylspermine (MNXM147164) + H(+) (MNXM1) = S-adenosyl 3-(methylsulfanyl)propylamine (MNXM1103325) + spermine (MNXM408)
Mass and charge balanced.
Compounds:
- S-methyl-5'-thioadenosine (MNXM1101977; chebi:17509), C11H15N5O3S, charge 0, SMILES CSC[C@H]1O[C@@H](N2C=NC3=C2N=CN=C3N)[C@H](O)[C@@H]1O
- N(4)-aminopropylspermine (MNXM147164; chebi:82772), C13H38N5, charge 5, SMILES [NH3+]CCC[NH2+]CCCC[NH+](CCC[NH3+])CCC[NH3+]
- H(+) (MNXM1; mnx:PROTON), H, charge 1, SMILES [H+]
- S-adenosyl 3-(methylsulfanyl)propylamine (MNXM1103325; chebi:57443), C14H24N6O3S, charge 2, SMILES C[S+](CCC[NH3+])C[C@H]1O[C@@H](N2C=NC3=C(N)N=CN=C32)[C@H](O)[C@@H]1O
- spermine (MNXM408; chebi:45725), C10H30N4, charge 4, SMILES [NH3+]CCC[NH2+]CCCC[NH2+]CCC[NH3+]

The same reaction in each source database:
- Rhea 42880: spermine + S-adenosyl 3-(methylsulfanyl)propylamine = N(4)-aminopropylspermine + S-methyl-5'-thioadenosine + H(+)
